# C4a-C6a:N1c+*-*+O6a:O4a-O6a
KEGG reaction class RC00111 (atom-type changes at the reaction centre, the different atoms and the matched atoms)

[Substrate-product pairs]
- Formate / N,N-Dimethylformamide
- Formate / 10-Formyldihydrofolate
- Formate / 10-Formyltetrahydrofolate
- Formate / N-Formyldemecolcine

[Reactions]
- N,N-Dimethylformamide + H2O <=> Dimethylamine + Formate (R02509)
- ATP + Formate + Dihydrofolate <=> ADP + Orthophosphate + 10-Formyldihydrofolate (R02238)
- Tetrahydrofolate + Formate + ATP <=> ADP + Orthophosphate + 10-Formyltetrahydrofolate (R00943)
- N-Formyldemecolcine + H2O <=> Demecolcine + Formate (R08451)
- 10-Formyltetrahydrofolate + H2O <=> Formate + Tetrahydrofolate (R00944)

[Pathways]
- Other carbon fixation pathways (rn00720)
- Metabolic pathways (rn01100)
- Microbial metabolism in diverse environments (rn01120)
- Carbon metabolism (rn01200)

[Orthologs]
- methylenetetrahydrofolate dehydrogenase (NADP+) / methenyltetrahydrofolate cyclohydrolase / formyltetrahydrofolate synthetase [EC:1.5.1.5 3.5.4.9 6.3.4.3] (K00288)
- formyltetrahydrofolate deformylase [EC:3.5.1.10] (K01433)
- formate--tetrahydrofolate ligase [EC:6.3.4.3] (K01938)
- N,N-dimethylformamidase large subunit [EC:3.5.1.56] (K03418)
- monofunctional C1-tetrahydrofolate synthase, mitochondrial [EC:6.3.4.3] (K13402)
- N,N-dimethylformamidase small subunit [EC:3.5.1.56] (K25305)
